Type: microRNA
Organism: Homo sapiens

Targets:
[this microRNA] down-regulates Angiogenesis (phenotype) (indirect). PMID 25240815
[this microRNA] down-regulates Metastasis (phenotype) (indirect). PMID 25240815
[this microRNA] represses the expression of CXCR4 by post transcriptional regulation. PMID 27517626
[this microRNA] represses the expression of LRP6 by post transcriptional regulation. PMID 25240815, PMID 23811937
[this microRNA] represses the expression of PIK3R2 by post transcriptional regulation. PMID 25240815
[this microRNA] represses the expression of RHOU by post transcriptional regulation. PMID 23811937
[this microRNA] represses the expression of SPRED1 by post transcriptional regulation. PMID 26968021
[this microRNA] represses the expression of VCAM1 by post transcriptional regulation. PMID 26968021

Regulator: has-mir-126-3p
Identifier: URS00001F1DA8_9606